BTNL9
Organism: Homo sapiens
Protein name: Butyrophilin-like protein 9

Receptors in cell-cell communication lists:
1. LRFN5 (Leucine-rich repeat and fibronectin type-III domain-containing protein 5): listed by Cellinker (via LIANA), NicheNet v2
2. IL6R (Interleukin-6 receptor subunit alpha): listed by NicheNet v2